Pathway figure: Synthesis of aryl azide photoaffinity probes
Paper: PMC3678708
